Pathway: glycolysis
Organism: Thermococcus gammatolerans (strain DSM 15229 / JCM 11827 / EJ3)

Class: Carbohydrate degradation

Sub-pathway: D-glyceraldehyde 3-phosphate and glycerone phosphate from D-glucose
Step 2 of 4: Glucose-6-phosphate isomerase, gene pgiA (TGAM_1078), UniProt C5A5R8, EC 5.3.1.9
  alpha-D-glucose 6-phosphate = beta-D-fructose 6-phosphate [RHEA:11816]
  Location: Cytoplasm
  Evidence for the pathway: by sequence model

Sub-pathway: pyruvate from D-glyceraldehyde 3-phosphate
Step 3 of 5: 2,3-bisphosphoglycerate-independent phosphoglycerate mutase, gene apgM (TGAM_0731), UniProt C5A4S1, EC 5.4.2.12
  (2R)-2-phosphoglycerate = (2R)-3-phosphoglycerate [RHEA:15901]
  Evidence for the pathway: by sequence model
Step 4 of 5: Enolase, gene eno (TGAM_0077), UniProt C5A2S7, EC 4.2.1.11
  (2R)-2-phosphoglycerate = phosphoenolpyruvate + H2O [RHEA:10164]
  Cofactors: Mg(2+)
  Location: Cytoplasm. Secreted. Cell surface
  Function: Catalyzes the reversible conversion of 2-phosphoglycerate (2-PG) into phosphoenolpyruvate (PEP). It is essential for the degradation of carbohydrates via glycolysis.
  Evidence for the pathway: by sequence model
